Organism: Homo sapiens
Source: HTRIdb
Content: experimentally verified transcription factor binding to human genes, grouped by technique and paper

Electrophoretic Mobility Shift Assay, PMID 18990703 (1):
BRCA2

Transcription factor: PARP1 (poly(ADP-ribose) polymerase 1)
